Organism: Shewanella piezotolerans WP3
Source: RegPrecise 3
Regulator type: Transcription factor
Regulation mode: activator (repressor)
Size: 3 genes in 1 operons
Method: comparative genomics reconstruction; positions are relative to the first gene's start codon

Regulated operons:
- lldE-lldF-lldG. Site: TAAATTAGCACTACTTTTTAT at -154 (score 5.8). Genes: lldE (swp_3635): Predicted L-lactate dehydrogenase, Fe-S oxidoreductase subunit YkgE; lldF (swp_3636): Predicted L-lactate dehydrogenase, Iron-sulfur cluster-binding subunit YkgF; lldG (swp_3637): Predicted L-lactate dehydrogenase, hypothetical protein subunit SO1518.

Regulon: LldR regulon
Biological process: Lactate utilization
Effector: L-lactate
Regulator family: LysR
Regulator locus tag: swp_1349
Regulog: LldR - Shewanellaceae
